nfrA-ywcH
Bacillus subtilis 168, DBTBS 4.1

Genes
Genes Synonyms Direction Genome position Function COG ID
nfrA ipa-43d - 3911477..3912226 COG0778C
ywcH ipa-44d - 3910302..3911303 COG2141C

Operon evidence: Northern blotting (2.0 kb transcript for nfrA-ywcH, 0.7 kb transcript for nfrA)
Reference: Moch C, et al. (2000), Nguyen TT, et al. (2009)
Comments: The stem-loop between nfrA and ywcH may function as a readthrough terminator, although the Northern blotting experiment indicates a nfrA-ywcH operon.

Promoters

Binding factor Regulation Location Absolute position Binding seq.(cis-element) Experimental evidence
SigA Promoter -41:+4 3912242..3912286 TTTCACTTTTGAGATCACTTTTTTTCGGATATGATAAAAAGTGAT Moch C, et al. (2000): PE
SigD Promoter -41:+5 3912241..3912286 TTTCACTTTTGAGATCACTTTTTTTCGGATATGATAAAAAGTGATA Moch C, et al. (1998): PE SDM HM
Spo0A Negative ND ND ND Molle V, et al. (2003): GS CH
Spo0A Negative ND ND ND Molle V, et al. (2003): GS CH

Terminator

Terminator sequence Absolute position Position from stop codon Free energy [kcal/mol] Downstream of
AAAAAGCCCTGCCGAATCGGCAGGGCTTTTTCTTATTCAAC
     >>>>>>>>>   <<<<<<<<<
3910271..3910291
11..31
-20.0
ywcH
AAAGCAAACCTCTCCGTCTGGAGGGGTTTTTATGTTTCACGTGTAAC
     >>>>>>>>>>    <<<<<<<<<<
3911450..3911473
4..27
-13.1
nfrA
